# SLC1A5
Organism: Homo sapiens

Complexes listed under this subunit:
- SLC1A5 x3, ERVW-1 [PDB; PDB:8ouh, PDB:8ouj]
- SLC1A5 x3 [PDB; PDB:8oud, PDB:6rvx, PDB:8qro, PDB:6gct, PDB:7bcq, PDB:6mp6, PDB:6rvy, PDB:6mpb]